Resveratrol
Cricetinae, Comparative Toxicogenomics Database, MeSH D000077185

Effects on cell and tissue processes:
- Resveratrol results in increased apoptotic process, in Pancreas, Cell Line (PMID 17138562)
